calcium hydrogenphosphate (cpd32459) in ModelSEED biochemistry

Synonyms: calcium phosphate dibasic

MetaCyc CPD-18500

Formed in:
- H+ [outside] + calcium hydrogenphosphate [outside] <=> H+ [inside] + calcium hydrogenphosphate [inside] (rxn44139)